MNXR180942: uroporphyrinogen III oxidase

Reaction: uroporphyrinogen III (MNXM414) + NADP(+) (MNXM5) = NADPH (MNXM738702) + Uroporphyrin III (MNXM739178)
Not balanced or not checked.
Compounds:
- uroporphyrinogen III (MNXM414; chebi:57308), C40H36N4O16, charge -8, SMILES O=C([O-])CCC1=C2CC3=C(CCC(=O)[O-])C(CC(=O)[O-])=C(CC4=C(CC(=O)[O-])C(CCC(=O)[O-])=C(CC5=C(CC(=O)[O-])C(CCC(=O)[O-])=C(CC(=C1CC(=O)[O-])N2)N5)N4)N3
- NADP(+) (MNXM5; chebi:58349), C21H25N7O17P3, charge -3, SMILES NC(=O)C1=CC=C[N+]([C@@H]2O[C@H](COP(=O)([O-])OP(=O)([O-])OC[C@H]3O[C@@H](N4C=NC5=C4N=CN=C5N)[C@H](OP(=O)([O-])[O-])[C@@H]3O)[C@@H](O)[C@H]2O)=C1
- NADPH (MNXM738702; chebi:57783), C21H26N7O17P3, charge -4, SMILES NC(=O)C1=CN([C@@H]2O[C@H](COP(=O)([O-])OP(=O)([O-])OC[C@H]3O[C@@H](N4C=NC5=C4N=CN=C5N)[C@H](OP(=O)([O-])[O-])[C@@H]3O)[C@@H](O)[C@H]2O)C=CC1
- Uroporphyrin III (MNXM739178; seedM:cpd01624), C40H30N4O16, charge -8, SMILES O=C([O-])CCC1=C2/C=C3\N=C(/C=C4\N=C(\C=C5/N/C(=C\C(=C1CC(=O)[O-])N2)C(CC(=O)[O-])=C5CCC(=O)[O-])C(CCC(=O)[O-])=C4CC(=O)[O-])C(CCC(=O)[O-])=C3CC(=O)[O-]

The same reaction in each source database:
- ModelSEED rxn35414 (uroporphyrinogen III oxidase; R_UPP3O): NADP + UroporphyrinogenIII = NADPH + 5 H+ + Uroporphyrin III
